Curated chemical-gene interactions, Comparative Toxicogenomics Database
Organism: Rattus norvegicus

The compound results in increased expression of protein:
- Cyp2e1, Ddit3, Hspa5, Traf2 (PMID 38740238)

The compound results in increased phosphorylation of protein:
- Ern1 (PMID 38740238)

The compound results in increased expression of protein alternative form:
- Xbp1 (PMID 38740238)

Interactions in context:
- [the compound co-treated with Acrylamide] results in increased cleavage of CASP12 protein (PMID 38740238)
- [the compound co-treated with Acrylamide] results in increased cleavage of CASP3 protein (PMID 38740238)
- Acrylamide promotes the reaction [the compound results in increased expression of CYP2E1 protein] (PMID 38740238)
- the compound promotes the reaction [Acrylamide results in increased expression of CYP2E1 protein] (PMID 38740238)
- 4-phenylbutyric acid inhibits the reaction [Acrylamide promotes the reaction [the compound results in increased expression of DDIT3 protein]] (PMID 38740238)
- 4-phenylbutyric acid inhibits the reaction [the compound promotes the reaction [Acrylamide results in increased expression of DDIT3 protein]] (PMID 38740238)
- Acrylamide promotes the reaction [the compound results in increased expression of DDIT3 protein] (PMID 38740238)
- the compound promotes the reaction [Acrylamide results in increased expression of DDIT3 protein] (PMID 38740238)
- Acrylamide promotes the reaction [the compound results in increased phosphorylation of ERN1 protein] (PMID 38740238)
- the compound promotes the reaction [Acrylamide results in increased phosphorylation of ERN1 protein] (PMID 38740238)
- 4-phenylbutyric acid inhibits the reaction [Acrylamide promotes the reaction [the compound results in increased expression of HSPA5 protein]] (PMID 38740238)
- 4-phenylbutyric acid inhibits the reaction [the compound promotes the reaction [Acrylamide results in increased expression of HSPA5 protein]] (PMID 38740238)
- Acrylamide promotes the reaction [the compound results in increased expression of HSPA5 protein] (PMID 38740238)
- the compound promotes the reaction [Acrylamide results in increased expression of HSPA5 protein] (PMID 38740238)
- Acrylamide promotes the reaction [the compound promotes the reaction [ITPR1 protein binds to HSPA9 protein]] (PMID 38740238)
- Acrylamide promotes the reaction [the compound promotes the reaction [VDAC1 protein binds to HSPA9 protein]] (PMID 38740238)
- the compound promotes the reaction [Acrylamide promotes the reaction [ITPR1 protein binds to HSPA9 protein]] (PMID 38740238)
- the compound promotes the reaction [Acrylamide promotes the reaction [VDAC1 protein binds to HSPA9 protein]] (PMID 38740238)
- the compound promotes the reaction [ITPR1 protein binds to HSPA9 protein] (PMID 38740238)
- the compound promotes the reaction [VDAC1 protein binds to HSPA9 protein] (PMID 38740238)
- Acrylamide promotes the reaction [the compound results in increased expression of TRAF2 protein] (PMID 38740238)
- the compound promotes the reaction [Acrylamide results in increased expression of TRAF2 protein] (PMID 38740238)
- Acrylamide promotes the reaction [the compound results in increased expression of XBP1 protein alternative form] (PMID 38740238)
- the compound promotes the reaction [Acrylamide results in increased expression of XBP1 protein alternative form] (PMID 38740238)

Effects on cell and tissue processes:
- Acrylamide promotes the reaction [the compound results in increased apoptotic process], in Hepatic Stellate Cells, Cell Line, Transformed (PMID 38740238)
- the compound promotes the reaction [Acrylamide results in increased apoptotic process], in Hepatic Stellate Cells, Cell Line, Transformed (PMID 38740238)
- the compound results in increased apoptotic process, in Hepatic Stellate Cells, Cell Line, Transformed (PMID 38740238)
- 4-phenylbutyric acid inhibits the reaction [Acrylamide promotes the reaction [[the compound affects ATP metabolic process] which results in decreased abundance of Adenosine Triphosphate]], in Hepatic Stellate Cells, Cell Line, Transformed, Mitochondria (PMID 38740238)
- 4-phenylbutyric acid inhibits the reaction [the compound promotes the reaction [[Acrylamide affects ATP metabolic process] which results in decreased abundance of Adenosine Triphosphate]], in Hepatic Stellate Cells, Cell Line, Transformed, Mitochondria (PMID 38740238)
- Acrylamide promotes the reaction [[the compound affects ATP metabolic process] which results in decreased abundance of Adenosine Triphosphate], in Hepatic Stellate Cells, Cell Line, Transformed, Mitochondria (PMID 38740238)
- the compound affects ATP metabolic process, in Hepatic Stellate Cells, Cell Line, Transformed, Mitochondria (PMID 38740238)
- [the compound affects ATP metabolic process] which results in decreased abundance of Adenosine Triphosphate, in Hepatic Stellate Cells, Cell Line, Transformed, Mitochondria (PMID 38740238)
- the compound promotes the reaction [[Acrylamide affects ATP metabolic process] which results in decreased abundance of Adenosine Triphosphate], in Hepatic Stellate Cells, Cell Line, Transformed, Mitochondria (PMID 38740238)
- 4-phenylbutyric acid inhibits the reaction [Acrylamide promotes the reaction [[the compound affects cellular calcium ion homeostasis] which results in increased abundance of Calcium]], in Hepatic Stellate Cells, Cell Line, Transformed (PMID 38740238)
- 4-phenylbutyric acid inhibits the reaction [the compound promotes the reaction [[Acrylamide affects cellular calcium ion homeostasis] which results in increased abundance of Calcium]], in Hepatic Stellate Cells, Cell Line, Transformed (PMID 38740238)
- Acrylamide promotes the reaction [[the compound affects cellular calcium ion homeostasis] which results in increased abundance of Calcium], in Hepatic Stellate Cells, Cell Line, Transformed (PMID 38740238)
- the compound affects cellular calcium ion homeostasis, in Hepatic Stellate Cells, Cell Line, Transformed (PMID 38740238)
- [the compound affects cellular calcium ion homeostasis] which results in increased abundance of Calcium, in Hepatic Stellate Cells, Cell Line, Transformed (PMID 38740238)
- the compound promotes the reaction [[Acrylamide affects cellular calcium ion homeostasis] which results in increased abundance of Calcium], in Hepatic Stellate Cells, Cell Line, Transformed (PMID 38740238)
- the compound promotes the reaction [Acrylamide results in decreased cellular metabolic process], in Hepatic Stellate Cells, Cell Line, Transformed (PMID 38740238)
- the compound results in decreased cellular metabolic process, in Hepatic Stellate Cells, Cell Line, Transformed (PMID 38740238)
- Acrylamide promotes the reaction [[the compound results in increased detection of oxidative stress] which results in decreased abundance of Glutathione], in Hepatic Stellate Cells, Cell Line, Transformed (PMID 38740238)
- Acrylamide promotes the reaction [[the compound results in increased detection of oxidative stress] which results in increased abundance of Reactive Oxygen Species], in Hepatic Stellate Cells, Cell Line, Transformed (PMID 38740238)
- the compound promotes the reaction [[Acrylamide results in increased detection of oxidative stress] which results in decreased abundance of Glutathione], in Hepatic Stellate Cells, Cell Line, Transformed (PMID 38740238)
- the compound promotes the reaction [[Acrylamide results in increased detection of oxidative stress] which results in increased abundance of Malondialdehyde], in Hepatic Stellate Cells, Cell Line, Transformed (PMID 38740238)
- the compound promotes the reaction [[Acrylamide results in increased detection of oxidative stress] which results in increased abundance of Reactive Oxygen Species], in Hepatic Stellate Cells, Cell Line, Transformed (PMID 38740238)
- the compound results in increased detection of oxidative stress, in Hepatic Stellate Cells, Cell Line, Transformed (PMID 38740238)
- [the compound results in increased detection of oxidative stress] which results in decreased abundance of Glutathione, in Hepatic Stellate Cells, Cell Line, Transformed (PMID 38740238)
- [the compound results in increased detection of oxidative stress] which results in increased abundance of Reactive Oxygen Species, in Hepatic Stellate Cells, Cell Line, Transformed (PMID 38740238)
- [Genistein affects fatty acid metabolic process] which results in decreased abundance of the compound, in Plasma (PMID 39954026)
- [daidzein affects lipid metabolic process] which results in decreased abundance of the compound, in Plasma (PMID 39954026)
- the compound promotes the reaction [[Acrylamide results in increased lipid oxidation] which results in increased abundance of Malondialdehyde], in Hepatic Stellate Cells, Cell Line, Transformed (PMID 38740238)
- 4-phenylbutyric acid inhibits the reaction [the compound promotes the reaction [[Acrylamide affects regulation of mitochondrial membrane potential] which results in increased membrane depolarization]], in Hepatic Stellate Cells, Cell Line, Transformed, Mitochondria (PMID 38740238)
- the compound promotes the reaction [[Acrylamide affects regulation of mitochondrial membrane potential] which results in increased membrane depolarization], in Hepatic Stellate Cells, Cell Line, Transformed, Mitochondria (PMID 38740238)
- 4-phenylbutyric acid inhibits the reaction [Acrylamide promotes the reaction [[the compound affects mitochondrial calcium ion homeostasis] which results in increased abundance of Calcium]], in Hepatic Stellate Cells, Cell Line, Transformed, Mitochondria (PMID 38740238)
- 4-phenylbutyric acid inhibits the reaction [the compound promotes the reaction [[Acrylamide affects mitochondrial calcium ion homeostasis] which results in increased abundance of Calcium]], in Hepatic Stellate Cells, Cell Line, Transformed, Mitochondria (PMID 38740238)
- Acrylamide promotes the reaction [[the compound affects mitochondrial calcium ion homeostasis] which results in increased abundance of Calcium], in Hepatic Stellate Cells, Cell Line, Transformed, Mitochondria (PMID 38740238)
- the compound affects mitochondrial calcium ion homeostasis, in Hepatic Stellate Cells, Cell Line, Transformed, Mitochondria (PMID 38740238)
- [the compound affects mitochondrial calcium ion homeostasis] which results in increased abundance of Calcium, in Hepatic Stellate Cells, Cell Line, Transformed, Mitochondria (PMID 38740238)
- the compound promotes the reaction [[Acrylamide affects mitochondrial calcium ion homeostasis] which results in increased abundance of Calcium], in Hepatic Stellate Cells, Cell Line, Transformed, Mitochondria (PMID 38740238)
- Acrylamide promotes the reaction [the compound results in decreased mitochondrion organization], in Hepatic Stellate Cells, Cell Line, Transformed, Mitochondria (PMID 38740238)
- the compound promotes the reaction [Acrylamide results in decreased mitochondrion organization], in Hepatic Stellate Cells, Cell Line, Transformed, Mitochondria (PMID 38740238)
- the compound results in decreased mitochondrion organization, in Hepatic Stellate Cells, Cell Line, Transformed, Mitochondria (PMID 38740238)
- 4-phenylbutyric acid inhibits the reaction [Acrylamide promotes the reaction [[the compound results in increased reactive oxygen species metabolic process] which results in increased abundance of Reactive Oxygen Species]], in Hepatic Stellate Cells, Cell Line, Transformed, Mitochondria (PMID 38740238)
- 4-phenylbutyric acid inhibits the reaction [the compound promotes the reaction [[Acrylamide results in increased reactive oxygen species metabolic process] which results in increased abundance of Reactive Oxygen Species]], in Hepatic Stellate Cells, Cell Line, Transformed, Mitochondria (PMID 38740238)
- Acrylamide promotes the reaction [[the compound results in increased reactive oxygen species metabolic process] which results in increased abundance of Reactive Oxygen Species], in Hepatic Stellate Cells, Cell Line, Transformed, Mitochondria (PMID 38740238)
- the compound promotes the reaction [[Acrylamide results in increased reactive oxygen species metabolic process] which results in increased abundance of Reactive Oxygen Species], in Hepatic Stellate Cells, Cell Line, Transformed, Mitochondria (PMID 38740238)
- the compound results in increased reactive oxygen species metabolic process, in Hepatic Stellate Cells, Cell Line, Transformed, Mitochondria (PMID 38740238)
- [the compound results in increased reactive oxygen species metabolic process] which results in increased abundance of Reactive Oxygen Species, in Hepatic Stellate Cells, Cell Line, Transformed, Mitochondria (PMID 38740238)
- Acrylamide promotes the reaction [the compound results in decreased superoxide dismutase activity], in Hepatic Stellate Cells, Cell Line, Transformed (PMID 38740238)
- the compound promotes the reaction [Acrylamide results in decreased superoxide dismutase activity], in Hepatic Stellate Cells, Cell Line, Transformed (PMID 38740238)
- the compound results in decreased superoxide dismutase activity, in Hepatic Stellate Cells, Cell Line, Transformed (PMID 38740238)

Compound: elaidic acid (MeSH C011459)
